CFF1 (SGD:S000004544)
GO-CAM causal activity model. Organism: Saccharomyces cerevisiae S288C.

Annotated activities:
- CFF1 has no recorded molecular function [GO_REF:0000015]
Other statements:
- CFF1 (located in cytoplasm) [PMID 14562095]
- CFF1 (located in nucleus) [PMID 14562095]